Pathway: chorismate biosynthesis
Organism: Staphylococcus aureus (strain Mu3 / ATCC 700698)

Class: Metabolic intermediate biosynthesis

Sub-pathway: chorismate from D-erythrose 4-phosphate and phosphoenolpyruvate
Step 2 of 7: 3-dehydroquinate synthase, gene aroB (SAHV_1453), UniProt A7X2G6, EC 4.2.3.4
  7-phospho-2-dehydro-3-deoxy-D-arabino-heptonate = 3-dehydroquinate + phosphate [RHEA:21968]
  Cofactors: Co(2+), Zn(2+), NAD(+)
  Location: Cytoplasm
  Function: Catalyzes the conversion of 3-deoxy-D-arabino-heptulosonate 7-phosphate (DAHP) to dehydroquinate (DHQ).
  Evidence for the pathway: by sequence model
Step 3 of 7: 3-dehydroquinate dehydratase, gene aroD (SAHV_0825), UniProt A7X013, EC 4.2.1.10
  3-dehydroquinate = 3-dehydroshikimate + H2O [RHEA:21096]
  Evidence for the pathway: by sequence model
Step 4 of 7: Shikimate dehydrogenase (NADP(+)), gene aroE (SAHV_1583), UniProt A7X302, EC 1.1.1.25
  shikimate + NADP(+) = 3-dehydroshikimate + NADPH + H(+) [RHEA:17737]
  Evidence for the pathway: by sequence model
Step 5 of 7: Shikimate kinase, gene aroK (SAHV_1525), UniProt A7X2S4, EC 2.7.1.71
  shikimate + ATP = 3-phosphoshikimate + ADP + H(+) [RHEA:13121]
  Cofactors: Mg(2+)
  Location: Cytoplasm
  Function: Catalyzes the specific phosphorylation of the 3-hydroxyl group of shikimic acid using ATP as a cosubstrate.
  Evidence for the pathway: by sequence model
Step 6 of 7: 3-phosphoshikimate 1-carboxyvinyltransferase, gene aroA (SAHV_1452), UniProt A7X2G5, EC 2.5.1.19
  3-phosphoshikimate + phosphoenolpyruvate => 5-O-(1-carboxyvinyl)-3-phosphoshikimate + phosphate [RHEA:21256]
  Location: Cytoplasm
  Evidence for the pathway: by sequence model
Step 7 of 7: Chorismate synthase, gene aroC (SAHV_1454), UniProt A7X2G8, EC 4.2.3.5
  5-O-(1-carboxyvinyl)-3-phosphoshikimate = chorismate + phosphate [RHEA:21020]
  Cofactors: FMNH2
  Evidence for the pathway: by sequence model
